RHEA:83727: amikacin + GTP = 4'-guanylylamikacin + diphosphate

Left side:
- amikacin [amikacin(4+)]: CHEBI:84739; formula C22H47N5O13, charge 4; SMILES [NH3+]CC[C@H](O)C(=O)N[C@@H]1C[C@H]([NH3+])[C@@H](O[C@H]2O[C@H](C[NH3+])[C@@H](O)[C@H](O)[C@H]2O)[C@H](O)[C@H]1O[C@H]1O[C@H](CO)[C@@H](O)[C@H]([NH3+])[C@H]1O
- GTP [GTP(4−)]: CHEBI:37565; formula C10H12N5O14P3, charge -4; SMILES Nc1nc2c(ncn2[C@@H]2O[C@H](COP(=O)([O-])OP(=O)([O-])OP(=O)([O-])[O-])[C@@H](O)[C@H]2O)c(=O)[nH]1
Right side:
- 4'-guanylylamikacin [4'-guanylylamikacin(3+)]: CHEBI:233257; formula C32H58N10O20P, charge 3; SMILES Nc1nc2c(ncn2[C@@H]2O[C@H](COP(=O)([O-])O[C@H]3[C@H](O)[C@@H](O)[C@@H](O[C@H]4[C@H](O)[C@@H](O[C@H]5O[C@H](CO)[C@@H](O)[C@H]([NH3+])[C@H]5O)[C@H](NC(=O)[C@@H](O)CC[NH3+])C[C@@H]4[NH3+])O[C@@H]3C[NH3+])[C@@H](O)[C@H]2O)c(=O)[nH]1
- diphosphate [diphosphate(3−)]: CHEBI:33019; formula HO7P2, charge -3; SMILES O=P([O-])([O-])OP(=O)([O-])O
Reaction SMILES (left to right): [NH3+]CC[C@H](O)C(=O)N[C@@H]1C[C@H]([NH3+])[C@@H](O[C@H]2O[C@H](C[NH3+])[C@@H](O)[C@H](O)[C@H]2O)[C@H](O)[C@H]1O[C@H]1O[C@H](CO)[C@@H](O)[C@H]([NH3+])[C@H]1O.NC1=NC2=C(N=CN2[C@@H]2O[C@H](COP(=O)([O-])OP(=O)([O-])OP(=O)([O-])[O-])[C@@H](O)[C@H]2O)C(=O)N1>>NC1=NC2=C(/N=C\N2[C@@H]2O[C@H](COP(=O)([O-])O[C@H]3[C@H](O)[C@@H](O)[C@@H](O[C@H]4[C@H](O)[C@@H](O[C@H]5O[C@H](CO)[C@@H](O)[C@H]([NH3+])[C@H]5O)[C@H](NC(=O)[C@@H](O)CC[NH3+])C[C@@H]4[NH3+])O[C@@H]3C[NH3+])[C@@H](O)[C@H]2O)C(=O)N1.O=P([O-])([O-])OP(=O)([O-])O
Status: approved, chemically balanced.

Enzymes curated in Swiss-Prot (2 proteins, 2 organisms):
- Staphylococcus aureus: knt, Aminoglycoside nucleotidyltransferase (4') (P05057; experimental; PMID:21040710)
- Bacillus sp: knt, Aminoglycoside nucleotidyltransferase (4') (P05058; by similarity)

Literature: PMID:21040710
